MNXR154338: Acyl-CoA dehydrogenase (14:4(4Z,7Z,10Z,13Z))

Reaction: (2E,4Z,7Z,10Z,13Z)-tetradecapentaenoyl-CoA + FADH2 = (4Z,7Z,10Z,13Z)-tetradecatetraenoyl-CoA + FAD
Not balanced or not checked.

The same reaction in each source database:
- BiGG ACOADH144_4Z7Z10Z13Z_m (Acyl-CoA dehydrogenase (14:4(4Z,7Z,10Z,13Z))): Flavin adenine dinucleotide reduced + (2E,4Z,7Z,10Z,13Z)-tetradecapentaenoyl-CoA = Flavin adenine dinucleotide oxidized + (4Z,7Z,10Z,13Z)-tetradecatetraenoyl-CoA
